PSMG3: pathway-derived functional interactions
Reactome functional interaction network. Organism: Homo sapiens.

- PSMG3 is functionally linked, without direction, to [same complex, shared input] PSMA1, PSMA2, PSMA3, PSMA4, PSMA5, PSMA6, PSMA7, PSMA8, PSMG1, PSMG2, PSMG4.
- PSMG3 is functionally linked, without direction, to [shared input] POMP, PSMB1, PSMB2, PSMB3, PSMB4, PSMB5, PSMB6, PSMB7.